NS1 in counteracting innate immunity1: Binding of NS1 to p85Beta-SH2 relieved p85B repression of p110a, activated PI3/Akt signaling, and inhibited the apoptotic program induced by influenza virus
The applications of live attenuated influenza a virus with modified NS1 gene. Hongbo Zhang, et al. Mol Ther Nucleic Acids. 2025 Mar 11;36(1). PMC11880705, F3

Role of NS1 in counteracting innate immunity1: Binding of NS1 to p85β-SH2 relieved p85β repression of p110a, activated PI3/Akt signaling, and inhibited the apoptotic program induced by influenza virus. 2: IAV NS1 decreases RIG-I activation, and therefore, IFN responses, through the sequestration of dsRNA (represented with two parallel lines), or by interaction with RIG-I, TRIM25 or Riplet, resulting in the suppressed ubiquitination and activation of RIG-I. 3: NS1 can directly bind PKR, inhibit the activation of PKR, prevent the phosphorylation of eIF2a by PKR, and promote the synthesis of viral proteins. 4: NS1 competitively binds dsRNA with OAS and inhibits OAS/RNase L signaling pathway activation. 5: NS1 impairs NLRP3 inflammasome activation as well as decreases the cleavage of pro-interleukin (IL)-1b and pro-IL-18 into their mature forms. 6 and 7: IAV NS1 inhibits the activation of transcription factors such as IRF3, NF-κB, impairing type I IFN production, and, therefore, the induction of ISGs. 8 and 9: NS1 proteins can bind to CPSF30. In addition, IAV NS1 binds to PABPII. These interactions of IAV NS1 with CPSF30 and PABPII block the cleavage of immature mRNAs (pre-mRNAs) and the recruitment of the poly(A) polymerase to add the poly(A) tail and function of PABPII to stimulate the synthesis of long poly(A) tails, respectively, leading to host protein shutoff. dsRNA, double-stranded RNA; RIG-I, retinoic acid-inducible gene I; TRIM25, tripartite motif containing 25; IRF3, interferon regulatory factor 3; NF-κB, nuclear factor kappa beta; PKR, protein kinase R; OAS, 2′,5′-oligoadenylate synthetase; NLRP3, NLR family pyrin domain containing 3; CPSF30, cleavage and polyadenylation specificity factor 30; PABPII, poly(A)-binding protein II

Text mining of the figure suggests these Homo sapiens genes: TRIM25, OAS1, RNASEL, IRF3
